MAPK1
Mesocricetus auratus, Phospho.ELM

Substrates and sites (1):
- P08955: T456 LADKVYFLPITPHYVTQVIRN; PMID 11872754, 10659854
